tutl
Organism: Drosophila melanogaster
Protein name: Protein turtle

Ligands in cell-cell communication lists:
1. tutl (Protein turtle): listed by FlyPhoneDB2; other; high rank; annotation